MNXR117314: 3,3'-diiodothyronamine 3'-deiodinase

Reaction: iodide (MNXM1371248) + 3-iodothyronamine (MNXM6817) + Acceptor (MNXM8975) = a reduced two electron carrier (MNXM36) + 3,3'-diiodothyronamine (MNXM6770)
Not balanced or not checked.
Compounds:
- iodide (MNXM1371248; chebi:16382), I, charge -1, SMILES [I-]
- 3-iodothyronamine (MNXM6817; chebi:231647), C14H15INO2, charge 1, SMILES [NH3+]CCC1=CC(I)=C(OC2=CC=C(O)C=C2)C=C1
- Acceptor (MNXM8975; keggC:C00028)
- a reduced two electron carrier (MNXM36; metacycM:Donor-H2), H4*, charge 0, SMILES [H][*]([H])([H])[H]
- 3,3'-diiodothyronamine (MNXM6770; chebi:233341), C14H14I2NO2, charge 1, SMILES [NH3+]CCC1=CC(I)=C(OC2=CC=C(O)C(I)=C2)C=C1

The same reaction in each source database:
- MetaCyc RXN-12047 (3,3'-diiodothyronamine 3'-deiodinase): 3,3'-diiodothyronamine + a reduced two electron carrier => 3-iodothyronamine + an oxidized electron carrier + iodide + H+
- ModelSEED rxn22351 (3,3'-diiodothyronamine 3'-deiodinase; RXN-12047.c): 3,3'-T2AM + Donor-H2 = H+ + I- + Acceptor + 3-iodothyronamine
